3-Hydroxy-2-naphthoate + Oxygen <=> 3-[6-(Carboxymethylene)cyclohexa-2,4-dien-1-ylidene]-2-oxopropanate
KEGG reaction R07691

Equation:
3-Hydroxy-2-naphthoate + Oxygen <=> 3-[6-(Carboxymethylene)cyclohexa-2,4-dien-1-ylidene]-2-oxopropanate

Compounds:
- Oxygen (C00007, O2)
- 3-Hydroxy-2-naphthoate (C16212, C11H8O3)
- 3-[6-(Carboxymethylene)cyclohexa-2,4-dien-1-ylidene]-2-oxopropanate (C16214, C11H8O5)

Substrate-product pairs:
- 3-Hydroxy-2-naphthoate / 3-[6-(Carboxymethylene)cyclohexa-2,4-dien-1-ylidene]-2-oxopropanate (RC02096)

Pathways:
- Polycyclic aromatic hydrocarbon degradation (map00624)
- Microbial metabolism in diverse environments (map01120)

Enzymes:
- (EC 1.13.11.-)

Comment:
- 3-hydroxy-2-naphthoate 2,3-dioxygenase
